Relations of Homo sapiens F9 in Comparative Toxicogenomics Database, through Pathway Commons
This database curates links between chemicals and genes. Its gene-to-gene pairs are inferred by rule, often only because both genes are linked to the same chemical, so the cited papers may not show a direct effect.

F9 has its state changed by VKORC1 [PMID 29581108]; VKORC1L1 [PMID 29581108].
F9 is affected by CGP 52608 [PMID 28238834]; N-Nitrosopyrrolidine [PMID 32234424]; O-methyleugenol [PMID 32234424]; aflatoxin B1 [PMID 19770486, 20106945, 27153756]; benzo[a]pyrene [PMID 27901495, 32234424]; bisphenol A [PMID 33376534]; calcium dichloride [PMID 6604052]; cyclosporin A [PMID 20106945, 27989131]; glycine betaine [PMID 22973456]; medroxyprogesterone acetate [PMID 1828463]; methyltestosterone [PMID 27344345]; paracetamol [PMID 29067470]; perfluorononanoic acid [PMID 32588087]; sodium arsenite [PMID 29301061]; tamoxifen [PMID 15850603]; valproic acid [PMID 29154799].
F9 is in a complex with RORA.